Target: PLVAP
Organism: Homo sapiens
Identifier: Q9BX97
Protein name: Plasmalemma vesicle-associated protein

Regulation collected from pathway and interaction resources:
1. FGFRL1 (Fibroblast growth factor receptor-like 1) acts on PLVAP [Cellinker; PMID 32589946]
2. AR (Androgen receptor) regulates transcription of PLVAP [HTRIdb; PMID 20610535]
3. FOXP3 (Forkhead box protein P3) regulates transcription of PLVAP [HTRIdb; PMID 20554955]

Intercellular roles and location: adhesion, cell adhesion, cell surface, intracellular, plasma membrane, plasma membrane transmembrane, receptor, transmembrane, transmembrane predicted